RHEA:39947: a 1,3-diacyl-sn-glycerol + H2O = a monoacylglycerol + a fatty acid + H(+)

Left side:
- a 1,3-diacyl-sn-glycerol [1,3-diacyl-sn-glycerol]: CHEBI:77272; formula C5H6O5R2, charge 0; SMILES [1*]C(=O)OC[C@@H](O)COC([2*])=O
- H2O [water]: CHEBI:15377; formula H2O, charge 0; SMILES O
Right side:
- a monoacylglycerol [monoacylglycerol]: CHEBI:17408; formula C4H7O4R, charge 0; SMILES *OCC(CO*)O*
- a fatty acid [fatty acid anion]: CHEBI:28868; formula CO2R, charge -1; SMILES *C(=O)[O-]
- H(+) [hydron]: CHEBI:15378; formula H, charge 1; SMILES [H+]
Reaction SMILES (left to right): [1*]C(=O)OC[C@@H](O)COC([2*])=O.[H]O[H]>>*OCC(CO*)O*.*C(=O)[O-].[H+]
Status: approved, chemically balanced.

Literature: PMID:23066022, PMID:8509424
